(+/-)-Pavine
KEGG compound C20771

Properties:
- Formula: C20H23NO4
- Exact mass: 341.1627
- Mol weight: 341.40

Reactions:
- S-Adenosyl-L-methionine + (+/-)-Pavine <=> S-Adenosyl-L-homocysteine + N-Methylpavine (R10680, EC 2.1.1.300)

Cross-references:
- PubChem: 254741238
